Curated chemical-gene interactions, Comparative Toxicogenomics Database
Organism: organism not stated

Interactions in context:
- [JZL 184 results in decreased activity of CES1 protein] which results in decreased hydrolysis of the compound (PMID 21049984)
- [Thiophenes results in decreased activity of CES1 protein] which results in decreased hydrolysis of the compound (PMID 21049984)
- DAGLA protein results in increased chemical synthesis of the compound (PMID 18657971)
- DAGLA results in increased chemical synthesis of the compound (PMID 20393458)
- [GRM5 results in increased activity of DAGLA protein] which results in increased secretion of the compound (PMID 20393458)
- DAGLB protein results in increased chemical synthesis of the compound (PMID 18657971)
- FAAH protein results in increased hydrolysis of the compound (PMID 18096503)
- MGLL protein results in increased degradation of the compound (PMID 19515121)
- MGLL protein results in increased hydrolysis of the compound (PMID 21911610)
- MGLL protein results in increased metabolism of the compound (PMID 20416378)
- MGLL results in increased degradation of the compound (PMID 20393458)

Compound: glyceryl 2-arachidonate (MeSH C094503)
